S1P3 pathway

Organism: Homo sapiens
Source: NCI-Nature Pathway Interaction Database s1p_s1p3_pathway

Outcomes:
- Sinus Bradycardia: positive regulators: S1P/S1P3/Gi

Steps (the source gives no order; links and order are inferred where one step's product is used by another):

Step 1: Complex assembly
Equation: S1P [extracellular region] + S1P3 (S1PR3) + Gi family → S1P/S1P3/Gi
Where:
  Gi family = any of GNAI2, GNAI3, GNAO2, GNAO1, GNAZ, GNAI1
  S1P/S1P3/Gi = complex of Gi family, S1P, S1P3 (S1PR3)
Next: step 4, step 5, step 2, step 6, step 7, step 8, step 9, step 10, Sinus Bradycardia

Step 2
Equation: CXCR4 → CXCR4 {active, O4'-phospho-L-tyrosine}
Enzyme or catalyst: S1P/S1P3/Gi
PMID: 17158356
Next: step 3

Step 3
Equation: Jak2 → Jak2 {active, O4'-phospho-L-tyrosine at 1007}
Enzyme or catalyst: CXCR4 {active, O4'-phospho-L-tyrosine} | Src {active, O4'-phospho-L-tyrosine at 419}
PMID: 17158356

Step 4
Equation: Src → Src {O4'-phospho-L-tyrosine at 419}
Takes place in: plasma membrane
Enzyme or catalyst: S1P/S1P3/Gi
PMID: 17158356

Step 5
Equation: RhoA/GDP {inactive} → RhoA/GTP {active}
Enzyme or catalyst: S1P/S1P3/Gi
Where:
  RhoA/GDP {inactive} = complex of GDP, RHOA
  RhoA/GTP {active} = complex of GTP, RHOA
PMID: 11150298

Step 6: Transport
Equation: Ca2+ → Ca2+ [cytosol]
Enzyme or catalyst: S1P/S1P3/Gi
PMID: 11853542, 9854026, 12577307

Step 7
Equation: Akt1 → Akt1 {active, O-phospho-L-serine at 475}
Takes place in: cytoplasm
Enzyme or catalyst: PDGF-BB/PDGFRB (dimer) {active, form 1} [integral to membrane] | S1P/S1P3/Gi
Where:
  PDGF-BB/PDGFRB (dimer) {active, form 1} = complex of 2 PDGFB, 2 PDGFRB {O4'-phospho-L-tyrosine at 579, O4'-phospho-L-tyrosine at 581, O4'-phospho-L-tyrosine at 716, O4'-phospho-L-tyrosine at 740, O4'-phospho-L-tyrosine at 751, O4'-phospho-L-tyrosine at 763, O4'-phospho-L-tyrosine at 771, O4'-phospho-L-tyrosine at 775, O4'-phospho-L-tyrosine at 857, O4'-phospho-L-tyrosine at 1009, O4'-phospho-L-tyrosine at 1021}
PMID: 14657000, 16527273

Step 8
Equation: Erk1-2 → Erk1-2-active (MAPK3) {active}
Enzyme or catalyst: S1P/S1P3/Gi
Where:
  Erk1-2 = any of Erk1 (MAPK3), Erk2 (MAPK1)
  Erk1-2-active (MAPK3) {active} = any of Erk1 (MAPK3) {active, O-phospho-L-threonine at 201, O4'-phospho-L-tyrosine at 203}, Erk2 (MAPK1) {active, O-phospho-L-threonine at 182, O4'-phospho-L-tyrosine at 184}
PMID: 14657000

Step 9: Gene expression
Product: AKT3
Takes place in: cytoplasm
Positive regulators: S1P/S1P3/Gi | VEGFR1 homodimer/VEGFA homodimer {active} [plasma membrane]
Where:
  VEGFR1 homodimer/VEGFA homodimer {active} = complex of 2 VEGFA, 2 VEGFR1 (FLT1) {O4'-phospho-L-tyrosine at 1053, O4'-phospho-L-tyrosine at 1169, O4'-phospho-L-tyrosine at 1213, O4'-phospho-L-tyrosine at 1242, O4'-phospho-L-tyrosine at 1327, O4'-phospho-L-tyrosine at 1333}
PMID: 16527273

Step 10
Equation: RAC1/GDP {inactive, form 1} → RAC1/GTP {active, form 1}
Enzyme or catalyst: S1P/S1P3/Gi
Where:
  RAC1/GDP {inactive, form 1} = complex of Rac1, GDP
  RAC1/GTP {active, form 1} = complex of Rac1, GTP
PMID: 11150298

Step 11: Complex assembly
Equation: S1P [extracellular region] + S1P3 (S1PR3) + G12/G13 [cytoplasm] → S1P/S1P3/G12/G13
Where:
  G12/G13 = complex of G12 (GNA12), G13 (GNA13)
  S1P/S1P3/G12/G13 = complex of G12 (GNA12), G13 (GNA13), S1P, S1P3 (S1PR3)
PMID: 9854026, 10617617

Step 12: Complex assembly
Equation: S1P [extracellular region] + S1P3 (S1PR3) + Gq family → S1P/S1P3/Gq
Where:
  Gq family = any of GNA11, GNAQ, GNA15, GNA14
  S1P/S1P3/Gq = complex of S1P, Gq family, S1P3 (S1PR3)

Genes (26): AKT1, AKT3, CXCR4, FLT1, GNA11, GNA12, GNA13, GNA14, GNA15, GNAI1, GNAI2, GNAI3, GNAO1, GNAQ, GNAZ, JAK2, MAPK1, MAPK3, P29777, PDGFB, PDGFRB, RAC1, RHOA, S1PR3, SRC, VEGFA